# Dipyrithione (USAN/INN)
KEGG drug D03862

[Properties]
Formula: C10H8N2O2S2
Exact mass: 252.0027
Mol weight: 252.32

[Efficacy]
Antibacterial, Antifungal

[Cross-references]
CAS: 3696-28-4
PubChem: 17397947
LigandBox: D03862
J-GLOBAL: J8.218J
